# MRGPRX1
Organism: Homo sapiens
Protein name: Mas-related G protein-coupled receptor member X1

Ligands in cell-cell communication lists:
1. PENK (Proenkephalin-A): listed by CellPhoneDB (via LIANA), CellTalkDB, Cellinker (via LIANA), ConnectomeDB2025, Guide to Pharmacology (via LIANA), LIANA consensus, LRdb, NicheNet v1, NicheNet v2, OmniPath ligrecextra, Ramilowski 2015, connectomeDB2020, iTALK; secreted ligand; literature supported; stimulation; PMID 15163697, 11850634, 23396314, 37591889